Candidate Homo sapiens genes, from OCR of the figure and alias matching: BIN2, EBF1, EBF2, TF

Caption: Correlation network diagram of differentially expressed genes (DEGs) and differentially accumulated metabolites (DAMs) in the plant hormone signal transduction pathway under the FR treatment. CK: The red-to-blue light ratio is maintained at 7:3 (7R3B); FR: 7R3B + far red light. Diamonds represent metabolites, and circles represent genes, with the correlation between them shown using straight lines. Positive correlations are represented by orange or yellow lines, while negative correlations are represented by green or blue lines, and the larger the absolute value of the correlation coefficient, the darker the color of the lines. The larger the gene or metabolite node, the larger the degree of enrichment. The node color represents the log2 fold change (log2 FC) in the expression difference in differentially expressed genes or metabolites, with colors leaning toward orange indicating log2 FC > 0, and colors leaning toward blue indicating log2 FC < 0
Paper: Transcriptomic and Metabolomic Insights into Plant Hormone Modulation and Secondary Metabolite Accumulation in Basil Under Far-Red and Ultraviolet-A Light. Dandan Li, et al. Int J Mol Sci. 2025 Apr;26(8). PMC12027552, F7
Pathway figure: Correlation network diagram of differentially expressed genes (DEGs) and differentially accumulated metabolites (DAMs) in the plant hormone signal transduction pathway under the FR treatment
